D-glycero-D-manno-heptose 7-phosphate biosynthesis in Pectobacterium atrosepticum (strain SCRI 1043 / ATCC BAA-672) (Erwinia carotovora subsp. atroseptica)

Class: Carbohydrate biosynthesis

Sub-pathway: D-glycero-alpha-D-manno-heptose 7-phosphate and D-glycero-beta-D-manno-heptose 7-phosphate from sedoheptulose 7-phosphate
Step 1 of 1: Phosphoheptose isomerase, gene gmhA (ECA3473), UniProt Q6D1H3, EC 5.3.1.28
  2 D-sedoheptulose 7-phosphate = D-glycero-alpha-D-manno-heptose 7-phosphate + D-glycero-beta-D-manno-heptose 7-phosphate [RHEA:27489]
  Cofactors: Zn(2+)
  Location: Cytoplasm
  Function: Catalyzes the isomerization of sedoheptulose 7-phosphate in D-glycero-D-manno-heptose 7-phosphate.
  Evidence for the pathway: by sequence model
